Variant: COL9A1 mutation
KEGG variant 1297v1, Homo sapiens
Type: Loss of function
Gene: COL9A1  collagen type IX alpha 1 chain

Variations
  mutations; OmimVar: 120210

Networks
  Cytoskeleton in muscle cells (nt06539)

Diseases
  Multiple epiphyseal dysplasia (H00476)
  Stickler syndrome (H02072)

References
  Dennis EP et al. Multiple epiphyseal dysplasia and related disorders: Molecular genetics, disease mechanisms, and therapeutic avenues. Dev Dyn 250:345-359 (2021) PMID:32633442
  Van Camp G et al. A new autosomal recessive form of Stickler syndrome is caused by a mutation in the COL9A1 gene. Am J Hum Genet 79:449-57 (2006) PMID:16909383
